# PR:P50527

Organism: Schizosaccharomyces pombe
Source: iPTMnet
Note: the organism is that of the substrates

Substrates (phosphorylation sites) (1):
- rlc1 (myosin II regulatory light chain Rlc1): S35 (PRO); S36 (PRO); PMID 19029336, 19570908
